beta-Isorenieratene (cpd15056) in ModelSEED biochemistry

formula C40H52, charge 0, mass 532.0; SMILES CC1=C(/C=C/C(C)=C/C=C/C(C)=C/C=C/C=C(C)/C=C/C=C(C)/C=C/c2c(C)ccc(C)c2C)C(C)(C)CCC1; InChIKey NMMZEYGYFYIADS-FOHJNKRASA-N

KEGG C16340; MetaCyc CPD-20626

Formed in:
- beta-Carotene => 4 H+ + beta-Isorenieratene (rxn07647)
- beta-Carotene + 2 Acceptor <=> beta-Isorenieratene + 2 Donor-H2 (rxn43945)
- Chlorobactene => beta-Isorenieratene (rxn46502, EC 5.5.1.M8)
Consumed in:
- beta-Isorenieratene => 4 H+ + Isorenieratene (rxn07648)
- beta-Isorenieratene + 2 Acceptor <=> Isorenieratene + 2 Donor-H2 (rxn42220, EC 1.3.99.39)